MNXR156217: CDP-ethanolamine: diacylglycerol ethanolamine phosphotransferase (20:5(5Z,8Z,11Z,14Z,17Z)/16:0)

Reaction: 1,2-Diacyl-sn-glycerol(20:5(5Z,8Z,11Z,14Z,17Z)/16:0) (MNXM1091563) + CDP-ethanolamine (MNXM1103456) = Phosphatidylethanolamine(20:5(5Z,8Z,11Z,14Z,17Z)/16:0) (MNXM1093900) + CMP (MNXM1103302)
Not balanced or not checked.

The same reaction in each source database:
- BiGG ETHAPT_EPA_PALM_c (CDP-ethanolamine: diacylglycerol ethanolamine phosphotransferase (20:5(5Z,8Z,11Z,14Z,17Z)/16:0)): CMP C9H12N3O8P + H+ + Phosphatidylethanolamine(20:5(5Z,8Z,11Z,14Z,17Z)/16:0) = CDPethanolamine C11H19N4O11P2 + 1,2-Diacyl-sn-glycerol(20:5(5Z,8Z,11Z,14Z,17Z)/16:0)
